Organism: Ralstonia
Source: RegPrecise 3
Regulator type: RNA regulatory element
Genomes: Cupriavidus taiwanensis (3 genes); Ralstonia eutropha JMP134 (3 genes); Ralstonia metallidurans CH34 (3 genes); Ralstonia solanacearum GMI1000 (3 genes); Ralstonia eutropha H16 (3 genes); Ralstonia pickettii 12J (3 genes)

Regulated gene orthologs, most conserved first:
- sucA (2-oxoglutarate dehydrogenase E1 component (EC 1.2.4.2)): 6 of 6 genomes (RALTA_A1870, Reut_A2047, Rmet_2050, RSc1269, H16_A2325, Rpic_1097)
- sucB (Dihydrolipoamide succinyltransferase component (E2) of 2-oxoglutarate dehydrogenase complex (EC 2.3.1.61)): 6 of 6 genomes (RALTA_A1869, Reut_A2046, Rmet_2049, RSc1270, H16_A2324, Rpic_1098)
- lpdA (Dihydrolipoamide dehydrogenase of 2-oxoglutarate dehydrogenase (EC 1.8.1.4)): 6 of 6 genomes (RALTA_A1868, Reut_A2045, Rmet_2048, RS02809, H16_A2323, Rpic_1099)

Regulog: sucA - Ralstonia
Biological process: Tricarboxylic acid cycle
Regulator family: RF01070
